# 4-[(E)-2-Isocyanoethenyl]phenol
KEGG compound C21890

Properties
* Formula: C9H7NO
* Exact mass: 145.0528
* Mol weight: 145.16

Reactions
* (2S)-3-(4-Hydroxyphenyl)-2-isocyanopropanoate + 2-Oxoglutarate + Oxygen <=> 4-[(E)-2-Isocyanoethenyl]phenol + Succinate + 2 CO2 + H2O (R12076, EC 1.14.20.10)
